A KEGG ortholog group

Functional classification:
  KEGG Orthology (KO) > Not Included in Pathway or Brite > Unclassified: metabolism > Enzymes with EC numbers
  Enzymes > 1. Oxidoreductases > 1.11  Acting on a peroxide as acceptor > 1.11.1  Peroxidases > 1.11.1.25  this ortholog

Name of this ortholog: glutaredoxin-dependent peroxiredoxin
KEGG ortholog K24129
EC: 1.11.1.25

Cross-references:
  COG: COG1225

References:
  Couturier J et al. In the absence of thioredoxins, what are the reductants for peroxiredoxins in Thermotoga maritima? Antioxid Redox Signal 18:1613-22 (2013) PMID:22866991
